# GTP-binding protein 10 (gene GTPBP10, UniProt A4D1E9, HMDBP08443, locus 7q21.13); also called ObgH2, Protein obg homolog 2

Organism: Homo sapiens
Location: Nucleus; nucleolus; Chromosome
General function: Involved in magnesium ion binding
Specific function: May be involved in the ribosome maturation process. Complements an ObgE(CgtA) function in E.coli ribosome maturation. Plays a role of GTPase in vitro. When missing, disorganization of the nuceleolar architecture is observed
Domains: MMR_HSR1 (PF01926), GTP1_OBG (PF01018)

## Associated metabolites
Guanosine triphosphate

## Gene Ontology
Component: cell part; intracellular
Function: purine nucleotide binding; gtpase activity; gtp binding; guanyl ribonucleotide binding; guanyl nucleotide binding; nucleoside-triphosphatase activity; ion binding; pyrophosphatase activity; hydrolase activity, acting on acid anhydrides, in phosphorus-containing anhydrides; hydrolase activity, acting on acid anhydrides; magnesium ion binding; hydrolase activity; catalytic activity; nucleotide binding; binding; metal ion binding; cation binding

## References
PMID 14702039, PMID 15489334, PMID 17974005, PMID 12690205, PMID 12853948, PMID 17054726